Increase, Androgen receptor protein expression/abundance
Key event 2134, AOP-Wiki

Level of organisation: Cellular
Upstream events: Altered, Transcription of genes by the androgen receptor
Downstream events: Alterations, Cellular proliferation / hyperplasia

Part of:
- Androgen receptor activation leading to prostate cancer (AOP 495, as key event)